Ortholog: Straboviridae endoribonuclease
KEGG ortholog K27643

[Functional classification]
* KEGG Orthology (KO) > Not Included in Pathway or Brite > Unclassified: genetic information processing > Viral proteins
